Regulon: LexA regulon
Organism: Clostridium bartlettii DSM 16795
Source: RegPrecise 3
Regulator type: Transcription factor
Regulation mode: repressor
Size: 6 genes in 3 operons
Method: comparative genomics reconstruction; positions are relative to the first gene's start codon
Biological process: SOS response
Effector: DNA damage
Regulator family: LexA
Regulator locus tag: CLOBAR_01864
Regulog: LexA - Clostridia-2

Regulated operons:
Operon ruvC-ruvA-ruvB
  Site: TAGAACATAGGTTTGG at -47 (score 4.6)
  ruvC (CLOBAR_01180): Crossover junction endodeoxyribonuclease RuvC (EC 3.1.22.4)
  ruvA (CLOBAR_01179): Holliday junction DNA helicase RuvA
  ruvB (CLOBAR_01178): Holliday junction DNA helicase RuvB
Operon recA
  Site: GCGAACAAATGTTTGA at -62 (score 5.2)
  recA (CLOBAR_02147): Recombination protein A
Operon lexA-lexA
  Site: AAGAACAAATGTTTGT at -105 (score 5.3)
  lexA (CLOBAR_01865): SOS-response repressor and protease LexA (EC 3.4.21.88)
  lexA (CLOBAR_01864): SOS-response repressor and protease LexA (EC 3.4.21.88)
